Relations of Homo sapiens SYNPR-AS1 in Comparative Toxicogenomics Database, through Pathway Commons

SYNPR-AS1 is affected by N-Nitrosopyrrolidine [PMID 32234424]; methylmercury chloride [PMID 28001369]; valproic acid [PMID 26272509].